# RBR E3 ligase
Type: protein family
Organism: Homo sapiens
Identifier: SIGNOR-PF107
Members: PRKN, ARIH2, RNF144A, RNF144B, CUL9, RNF31, RBCK1, RNF19A, RNF216, ANKIB1, RNF14, ARIH1

Curated causal relations that act on it:
Ub:E2 (complex: E2 conjugating enzyme, Ubiquitin) up-regulates the activity of RBR E3 ligase (protein family) by ubiquitination.
  Evidence (PMID 34199813; Homo sapiens): The ubiquitination process is mediated sequentially by three classes of enzymes consisting of a Ub-activating enzyme E1, a Ub-conjugating enzyme E2, and a Ub ligase E3. Ub is first activated by E1 in an adenosine 5′-triphosphate (ATP)-dependent manner t